Altered, Thyroid hormone-dependent gene expression
Key event 1829, AOP-Wiki

Level of organisation: Molecular
Upstream events: Increased, Thyroxine (T4) in serum; Decreased, Triiodothyronine (T3) in tissues; Increased, Triiodothyronine (T3) in tissues
Downstream events: Altered, Amphibian metamorphosis
Taxa (evidence): African clawed frog

Part of:
- Type II iodothyronine deiodinase (DIO2) inhibition leading to altered amphibian metamorphosis (AOP 190, as key event)
- Type III iodotyrosine deiodinase (DIO3) inhibition leading to altered amphibian metamorphosis (AOP 191, as key event)
- AOP for thyroid disorder caused by triphenyl phosphate via TRβ activation (AOP 393, as key event)
- Thyroid peroxidase (TPO) inhibition leads to periventricular heterotopia formation in the developing rat brain (AOP 402, as key event)